Pathway figure: Human Cardiac Hypertrophic Response pathway from WikiPathways used in the manuscript: http://wikipathways.org/instance/WP2795_r76316
Paper: WikiPathways App for Cytoscape: Making biological pathways amenable to network analysis and visualization. Martina Kutmon, et al. F1000Res. 2014;3:152. PMC4168754, Supplementary Figure 1
Possible Homo sapiens genes, matched automatically to the figure's text: GSK3B, MAP2K2, COMP, MAP2K1, MTOR, NPPA, KRAS, HRAS, MAT1A, PPRC1, NRAS
